Reaction: NADH (MNXM10) + keto-L-fructose (MNXM1364331) + H(+) (MNXM1) = L-glucitol (MNXM4638) + NAD(+) (MNXM8)
Mass and charge balanced.

The same reaction in each source database:
- MetaCyc: L-sorbitol + NAD+ = L-fructose + NADH + H+
- Rhea: L-glucitol + NAD(+) = keto-L-fructose + NADH + H(+)
- ModelSEED: NAD + D-Gulitol = NADH + H+ + L-Fructose

Names: RXN-11826.c; D-iditol 2-dehydrogenase
EC numbers: 1.1.1.15 (D-iditol 2-dehydrogenase)
Source identifiers: MetaCyc RXN-11826, Rhea 68108, ModelSEED rxn22171
MetaNetX MNXR196148
